butyrylcarnitine
Rattus norvegicus, Comparative Toxicogenomics Database, MeSH C427065

Effects on cell and tissue processes:
- [Amiodarone affects carnitine metabolic process] which results in decreased abundance of butyrylcarnitine, in Serum (PMID 32084307)
- [Amiodarone affects carnitine metabolic process] which results in increased abundance of butyrylcarnitine, in Liver (PMID 32084307)
- [Cisplatin affects carnitine metabolic process] which results in decreased abundance of butyrylcarnitine, in Serum (PMID 39182635)
- [colistinmethanesulfonic acid affects carnitine metabolic process] which results in increased abundance of butyrylcarnitine, in Liver (PMID 35189178)
- [Indomethacin affects carnitine metabolic process] which results in increased abundance of butyrylcarnitine, in Kidney (PMID 36868495)
- [1,2-bis(2,4,6-tribromophenoxy)ethane affects cellular metabolic process] which results in increased abundance of butyrylcarnitine, in Serum (PMID 38969211)
- [Indomethacin affects creatine metabolic process] which results in increased abundance of butyrylcarnitine, in Liver (PMID 36868495)
